Kinetic measurements of one enzymatic reaction
Ommastrephes sloanei: N-acetylgalactosamine 4-sulfate 6-O-sulfotransferase (EC 2.8.2.33).
  - forward direction; pH 6.8, 25 °C; concentration(Reduced glutathione) 0.02 M, concentration(3'-Phosphoadenylyl sulfate) 0 to 1e-06 M, concentration(Chondroitin 4-sulfate) 0 to 0.5 M, concentration(Ca2+) 0.02 M, Km(3'-Phosphoadenylyl sulfate) 5e-07 M, Km(Chondroitin 4-sulfate) 1.1e-06 M
Also curated for: Ommastrephes sloanei EC 2.8.2.33 N-acetylgalactosamine 4-sulfate 6-O-sulfotransferase (PMID 10871629).

Reaction: 3'-Phosphoadenylyl sulfate + Chondroitin 4-sulfate <-> Adenosine 3',5'-bisphosphate + Chondroitin sulfate E (SABIO-RK)
KEGG Reaction: R10869
MetaNetX Reaction: MNXR150936